MNXR165324: methylsalicyl-xylopyranosyl-glucopyranoside glucosyltransferase

Reaction: UDP (MNXM1102128) + H(+) (MNXM1) + methylsalicylate 2-O-beta-D-glucopyranosyl-(1 -> 2)-[O-beta-D-xylopyranosyl-(1 -> 6)]-O-beta-D-glucopyranoside (MNXM531910) = UDP-alpha-D-glucose (MNXM1364019) + Gaultherin (MNXM531911)
Mass and charge balanced.
Compounds:
- UDP (MNXM1102128; chebi:58223), C9H11N2O12P2, charge -3, SMILES O=C1C=CN([C@@H]2O[C@H](COP(=O)([O-])OP(=O)([O-])[O-])[C@@H](O)[C@H]2O)C(=O)N1
- H(+) (MNXM1; mnx:PROTON), H, charge 1, SMILES [H+]
- methylsalicylate 2-O-beta-D-glucopyranosyl-(1 -> 2)-[O-beta-D-xylopyranosyl-(1 -> 6)]-O-beta-D-glucopyranoside (MNXM531910; metacycM:CPD-19197), C25H36O17, charge 0, SMILES COC(=O)C1=CC=CC=C1O[C@@H]1O[C@H](CO[C@@H]2OC[C@@H](O)[C@H](O)[C@H]2O)[C@@H](O)[C@H](O)[C@H]1O[C@@H]1O[C@H](CO)[C@@H](O)[C@H](O)[C@H]1O
- UDP-alpha-D-glucose (MNXM1364019; chebi:58885), C15H22N2O17P2, charge -2, SMILES O=C1C=CN([C@@H]2O[C@H](COP(=O)([O-])OP(=O)([O-])O[C@H]3O[C@H](CO)[C@@H](O)[C@H](O)[C@H]3O)[C@@H](O)[C@H]2O)C(=O)N1
- Gaultherin (MNXM531911; chebi:139449), C19H26O12, charge 0, SMILES COC(=O)C1=C(O[C@@H]2O[C@H](CO[C@@H]3OC[C@@H](O)[C@H](O)[C@H]3O)[C@@H](O)[C@H](O)[C@H]2O)C=CC=C1
EC numbers: 2.4.1

The same reaction in each source database:
- MetaCyc RXN18C3-58 (methylsalicyl-xylopyranosyl-glucopyranoside glucosyltransferase): UDP-alpha-D-glucose + methylsalicylate O-beta-D-xylopyranosyl-(1->6)-O-beta-D-glucopyranoside => methylsalicylate 2-O-beta-D-glucopyranosyl-(1 -> 2)-[O-beta-D-xylopyranosyl-(1 -> 6)]-O-beta-D-glucopyranoside + UDP + H+
